ModelSEED model template for archaea, version 6. Each reaction is followed by the functional roles that bring it into a model.

Urea <=> H2O + Cyanamide (rxn00564; conditional)
H2O + H+ + N-Isopropylammelide <=> Cyanuric acid + 2-Propanamine (rxn03846; conditional)
2 H2O + Cyanuric acid => H+ + H2CO3 + Biuret (rxn03847; conditional)
H2O + Biuret <=> NH3 + Allophanate (rxn03849; conditional)
O2 + 2 Atrazine => 2 Acetone + 2 Deisopropylatrazine (rxn03850; conditional)
O2 + 2 Deisopropylatrazine => 2 Acetaldehyde + 2 Deisopropyldeethylatrazine (rxn03853; conditional)
O2 + 2 Atrazine => 2 Acetaldehyde + 2 Deethylatrazine (rxn03851; conditional)
O2 + 2 Deethylatrazine => 2 Acetone + 2 Deisopropyldeethylatrazine (rxn03854; conditional)
H2O + H+ + Deisopropyldeethylatrazine <=> NH3 + 2-Chloro-4-hydroxy-6-amino-1,3,5-triazine (rxn03855; gapfilling)
H2O + H+ + Melamine <=> NH3 + Ammeline (rxn04777; gapfilling)
H2O + H+ + Ammeline <=> NH3 + Ammelide (rxn04778; conditional)
H2O + H+ + Ammelide <=> NH3 + Cyanuric acid (rxn04776; conditional)
H2O + H+ + Cyromazine <=> NH3 + N-Cyclopropylammeline (rxn04779; conditional)
H2O + H+ + N-Cyclopropylammeline <=> NH3 + N-Cyclopropylammelide (rxn04780; conditional)
H2O + H+ + N-Cyclopropylammelide <=> Cyanuric acid + Cyclopropylamine (rxn04781; conditional)
H2O + Atrazine <=> H+ + Cl- + Hydroxyatrazine (rxn06933; conditional)
H2O + 2-Chloro-4-hydroxy-6-amino-1,3,5-triazine <=> H+ + Cl- + Ammelide (rxn07177; conditional)
H2O + H+ + Hydroxyatrazine <=> Ethylamine + N-Isopropylammelide (rxn03845; conditional)
H2O + H+ + 2,4-Dihydroxy-6-(N'-ethyl)amino-1,3,5-triazine <=> Ethylamine + Cyanuric acid (rxn03858; conditional)
H2O + H+ + Deisopropylhydroxyatrazine <=> NH3 + 2,4-Dihydroxy-6-(N'-ethyl)amino-1,3,5-triazine (rxn03859; conditional)
H2O + Deisopropylatrazine <=> H+ + Cl- + Deisopropylhydroxyatrazine (rxn06935; conditional)

Name of this pathway: Atrazine degradation